Marco: innate immunity interactions
Curated in InnateDB. Organism: Mus musculus.

Nfe2l2 binds to Marco promoter (transcriptional regulation; Marco DNA). chromatin immunoprecipitation assay, macrophage, PMID 21490276
Polr2a binds to Marco promoter (transcriptional regulation; Marco DNA). chromatin immunoprecipitation assay, macrophage, PMID 21490276